3,5-dichlorocatechol degradation (MetaCyc pathway; reactions matched in BKMS-react)

- maleylacetate reductase (EC 1.3.1.32): 3-oxoadipate + NADP+ = 2-maleylacetate + NADPH + H+
   note: NAD+ (see R02988); natural substrates
   ids: KEGG R02989; MetaCyc MALEYLACETATE-REDUCTASE-RXN; BRENDA BR36814
- maleylacetate reductase (EC 1.3.1.32): 3-oxoadipate + NAD+ = 2-maleylacetate + NADH + H+
   note: NADP+ (see R02989); natural substrates
   ids: KEGG R02988; MetaCyc MALEYLACETATE-REDUCTASE-RXN_WOP; BRENDA BR36814_WOP
- dichloromuconate cycloisomerase (EC 5.5.1.11): 2,4-dichloro-2,5-dihydro-5-oxofuran-2-acetate = 2,4-dichloro-cis,cis-muconate
   note: natural substrates
   ids: KEGG R04345; MetaCyc RXN-9856; BRENDA BR48379
-  (EC SPONTANEOUS): 2,4-Dichloro-2,5-dihydro-5-oxofuran-2-acetate <=> cis-2-Chloro-4-carboxymethylenebut-2-en-1,4-olide + Hydrochloric acid
   note: natural substrates
   ids: MetaCyc RXN-16227
-  (EC 1.13.11); catechol 1,2-dioxygenase (EC 1.13.11.1);  (EC 1.13.11.M6): 3,5-dichlorocatechol + O2 = (2E,4E)-2,4-dichlorohexa-2,4-dienedioate
   note: 3,5-dichlorocatechol 1,2-dioxygenase; natural substrates
   ids: KEGG R05407; MetaCyc RXN-9855; BRENDA BS417851
- maleylacetate reductase (EC 1.3.1.32): 5-chloro-3-oxoadipate + NADP+ = 2-chloromaleylacetate + NADPH + H+
   note: natural substrates
   ids: MetaCyc CHLOROMALERED-RXN
- maleylacetate reductase (EC 1.3.1.32): 5-chloro-3-oxoadipate + NAD+ = 2-chloromaleylacetate + NADH + H+
   note: natural substrates
   ids: MetaCyc CHLOROMALERED-RXN_WOP
- no enzyme assigned: 5-chloro-3-oxoadipate = 2-maleylacetate + chloride + H+
   note: natural substrates
   ids: MetaCyc RXN-18362
- 2-Chloro-4-carboxymethylenebut-2-en-1,4-olide isomerase (EC 5.2.1.10): cis-2-Chloro-4-carboxymethylenebut-2-en-1,4-olide = trans-2-chloro-4-carboxymethylenebut-2-en-1,4-olide
   note: natural substrates
   ids: KEGG R04576; MetaCyc 5.2.1.10-RXN; BRENDA BR209
- carboxymethylenebutenolidase (EC 3.1.1.45) [Saccharomyces cerevisiae S288C YDL086W; Escherichia coli K-12 ysgA]: cis-2-Chloro-4-carboxymethylenebut-2-en-1,4-olide + H2O <=> 2-Chloromaleylacetate
   note: natural substrates
   ids: KEGG R05511; MetaCyc DIENELACHYDRO-RXN,RXN-9857
Gene names in square brackets are Swiss-Prot proteins with that EC number.